L-methionine biosynthesis via salvage pathway in Escherichia coli (strain SE11)

Class: Amino-acid biosynthesis

Sub-pathway: S-methyl-5-thio-alpha-D-ribose 1-phosphate from S-methyl-5'-thioadenosine (hydrolase route)
Step 1 of 2: 5'-methylthioadenosine/S-adenosylhomocysteine nucleosidase, gene mtnN (ECSE_0160), UniProt B6HZD5, EC 3.2.2.9
  S-adenosyl-L-homocysteine + H2O = S-(5-deoxy-D-ribos-5-yl)-L-homocysteine + adenine [RHEA:17805]
  S-methyl-5'-thioadenosine + H2O = 5-(methylsulfanyl)-D-ribose + adenine [RHEA:13617]
  5'-deoxyadenosine + H2O => 5-deoxy-D-ribose + adenine [RHEA:29859]
  Function: Catalyzes the irreversible cleavage of the glycosidic bond in both 5'-methylthioadenosine (MTA) and S-adenosylhomocysteine (SAH/AdoHcy) to adenine and the corresponding thioribose, 5'-methylthioribose and S-ribosylhomocysteine, respectively. Also cleaves 5'-deoxyadenosine, a toxic by-product of radical S-adenosylmethionine (SAM) enzymes, into 5-deoxyribose and adenine. Thus, is required for in vivo function of the radical SAM enzymes biotin synthase and lipoic acid synthase, that are inhibited by 5'-deoxyadenosine accumulation.
  Evidence for the pathway: by sequence model
